# Venlafaxine Metabolism Pathway (SMP0000636, PW000612)

Organism: Homo sapiens
Category: Metabolite Pathway / Drug Metabolism

## Summary
Venlafaxine (also named as Effexor or Elafax) is an antidepressant medication, which belongs to the class of serotonin-norepinephrine reuptake inhibitor (SNRI). Venlafaxine is well absorbed into the circulation system. Venlafaxine is also metabolized to N-desmethylvenlafaxine. The N-demethylation is catalyzed by CYP3A4 and CYP2C19. N-desmethylvenlafaxine is a weaker serotonin and norepinephrine reuptake inhibitor. Both O-desmethylvenlafaxine (as potent a serotonin-norepinephrine reuptake inhibitor) and N-desmethylvenlafaxine are further metabolized by CYP2C19, CYP2D6 and/or CYP3A4 to a minor metabolite N,O-didesmethylvenlafaxine that is further metabolized into N,N,O-tridesmethylvenlafaxine or excreted as N,O-didesmethylvenlafaxine gucuronide. Later on, O-desmethylvenlafaxine is exported without any change in chemical structure. Venlafaxine is exported via two transporters: Multidrug resistance protein 1 and ATP-binding cassette sub-family G member 2.

## Steps
1. Transport: Venlafaxine => Venlafaxine; transporter: Multidrug resistance protein 1 (ABCB1); in Extracellular Space
2. NADH + Oxygen + Venlafaxine => Water + Formaldehyde + NAD + N-Desmethylvenlafaxine; enzyme: Cytochrome P450 3A4 (CYP3A4), Cytochrome P450 2C19 (CYP2C19); in Endoplasmic Reticulum Membrane
3. NADH + Oxygen + N-Desmethylvenlafaxine => Water + N,O-Didesmethylvenlafaxine + Formaldehyde + NAD; enzyme: Cytochrome P450 2D6 (CYP2D6), Cytochrome P450 2C19 (CYP2C19); in Endoplasmic Reticulum Membrane
4. N,O-Didesmethylvenlafaxine => N,N,O-Tridesmethylvenlafaxine
5. N,O-Didesmethylvenlafaxine => N,O-Didesmethylvenlafaxine glucuronide
6. NADH + Oxygen + Venlafaxine => Water + Formaldehyde + NAD + O-Desmethylvenlafaxine; enzyme: Cytochrome P450 2D6 (CYP2D6), Cytochrome P450 2C19 (CYP2C19); EC 1.14.14.1; in Endoplasmic Reticulum Membrane
7. O-Desmethylvenlafaxine => O-Desmethylvenlafaxine glucuronide
8. NADH + Oxygen + O-Desmethylvenlafaxine => Water + N,O-Didesmethylvenlafaxine + Formaldehyde + NAD; enzyme: Cytochrome P450 2C19 (CYP2C19), Cytochrome P450 3A4 (CYP3A4); in Endoplasmic Reticulum Membrane

## Regulation
Inhibition (-): Venlafaxine [Cytoplasm]; Sodium-dependent noradrenaline transporter (SLC6A2) [Cell Membrane]; Venlafaxine inhibits seratonin and noradrenaline transporters; Sodium-dependent serotonin transporter (SLC6A4) [Cell Membrane]

## Linked pathways
Venlafaxine inhibits seratonin and noradrenaline transporters

## Proteins
Cytochrome P450 2D6 (CYP2D6, P10635); Cytochrome P450 3A4 (CYP3A4, P08684); Cytochrome P450 2C19 (CYP2C19, P33261); Sodium-dependent noradrenaline transporter (SLC6A2, P23975); Sodium-dependent serotonin transporter (SLC6A4, P31645); Multidrug resistance protein 1 (ABCB1, P08183)

## Metabolites
Formaldehyde; N,N,O-Tridesmethylvenlafaxine; N,O-Didesmethylvenlafaxine; N,O-Didesmethylvenlafaxine glucuronide; N-Desmethylvenlafaxine; NAD; NADH; O-Desmethylvenlafaxine; O-Desmethylvenlafaxine glucuronide; Oxygen; Venlafaxine; Water

## References
PMID 21427067, PMID 15162896, PMID 10490914, PMID 9541154, PMID 9378690, PMID 8741025, PMID 8784644, PMID 8195464, PMID 15618713, PMID 2876781, PMID 1967175, PMID 2008212, PMID 7488042, PMID 9655936, PMID 8452685, PMID 7681602, PMID 7684072, PMID 2574001, PMID 15768052, PMID 21289075, PMID 11950794, PMID 9732415